Pathway figure: Compartmentalized redox signaling pathways in skeletal muscle adaptation
Paper: Skeletal Muscle Redox Signaling in Health and Disease: From Molecular Mechanisms to Therapeutic Exercise Strategies. Hyeong Rok Yun, et al. Antioxidants (Basel). 2026 Jun;15(6). PMC13295415, F1
Possible Homo sapiens genes, matched automatically to the figure's text: MFN1, KEAP1, CAT

Caption: Compartmentalized redox signaling pathways in skeletal muscle adaptation. Mechanical stretch activates sarcolemmal NOX2, generating localized H2O2. This oxidant flux coordinates three major adaptive responses. First, H2O2 transiently inactivates PTP1B, thereby sustaining the activation of p38 MAPK and extracellular signal-regulated kinase (ERK) to promote PGC-1α-mediated mitochondrial biogenesis. Second, H2O2 disrupts the Keap1-NRF2 complex, allowing NRF2 to translocate to the nucleus and upregulate antioxidant enzymes (SOD, GPx, CAT). Third, localized ROS modulate mitochondrial fission and fusion dynamics through the regulation of Mfn1/2 and Drp1, ensuring organelle quality control. (Figure created in Biorender. Hyeong Rok Yun. (2026) https://app.biorender.com/illustrations/canvas-beta/69808bb5edbcca9160a567ec, accessed on 25 May 2026)
